Text mining of the figure suggests these Homo sapiens genes: TIMD4, CRK, MAPK14, MAPK1, AIMP2, GRAP2, AHSA1, POLDIP2, MAPK11, MAPK12, MAPK13, MAPK3, MAPK8, MAPK9, MAPK10, IGF1

Caption: Schematic diagram of the mechanism (Created with BioRender.com, Publication License was listed in supplemental file 6). Tim4 might regulate CD301b+ macrophages phenotype through p38 MAPK signaling pathway in periodontitis
Paper: Tim4 deficiency reduces CD301b+ macrophage and aggravates periodontitis bone loss. Ziming Wang, et al. Int J Oral Sci. 2024;16(NA). PMC10902347, F9
Pathway figure: Mechanism (Created with BioRender
